MNXR182609: Digalactosyldiacylglycerol synthase

Reaction: UDP (MNXM1102128) + 1-16:0-2-18:2-digalactosyldiacylglycerol (MNXM13868) + H(+) (MNXM1) = UDP-alpha-D-galactose (MNXM1104754) + 18:1-16:1-MGDG (MNXM7971)
Mass and charge balanced.
Compounds:
- UDP (MNXM1102128; chebi:58223), C9H11N2O12P2, charge -3, SMILES O=C1C=CN([C@@H]2O[C@H](COP(=O)([O-])OP(=O)([O-])[O-])[C@@H](O)[C@H]2O)C(=O)N1
- 1-16:0-2-18:2-digalactosyldiacylglycerol (MNXM13868; metacycM:CPD-8163), C49H88O15, charge 0, SMILES CCCCC/C=C\C/C=C\CCCCCCCC(=O)O[C@H](COC(=O)CCCCCCCCCCCCCCC)CO[C@@H]1O[C@H](CO[C@@H]2O[C@H](CO)[C@H](O)[C@H](O)[C@H]2O)[C@H](O)[C@H](O)[C@H]1O
- H(+) (MNXM1; mnx:PROTON), H, charge 1, SMILES [H+]
- UDP-alpha-D-galactose (MNXM1104754; chebi:66914), C15H22N2O17P2, charge -2, SMILES O=C1C=CN([C@@H]2O[C@H](COP(=O)([O-])OP(=O)([O-])O[C@H]3O[C@H](CO)[C@H](O)[C@H](O)[C@H]3O)[C@@H](O)[C@H]2O)C(=O)N1
- 18:1-16:1-MGDG (MNXM7971; chebi:191330), C43H78O10, charge 0, SMILES CCCCCCCC/C=C\CCCCCCCC(=O)OC[C@H](CO[C@@H]1O[C@H](CO)[C@H](O)[C@H](O)[C@H]1O)OC(=O)CCCCC/C=C\CCCCCCCC
EC numbers: 2.4.1.241 (digalactosyldiacylglycerol synthase)

The same reaction in each source database:
- ModelSEED rxn38919 (Digalactosyldiacylglycerol synthase; RXN-1225.c.chlamyexp.CPD-2188_CPD-8163): UDP-galactose + 1-(9Z-octadecenoyl)-2-(7Z-hexadecenoyl)-3-O-beta-D-galactosyl-sn-glycerol, = UDP + 1-16:0-2-18:2-digalactosyldiacylglycerol
